MNXR194732: (S)-tetrahydroprotoberberine N-methyltransferase

Reaction: S-adenosyl-L-homocysteine (MNXM1102167) + (R,S)-N-Methylstylopine (MNXM1137168) = (R,S)-Stylopine (MNXM1133003) + (S)-S-adenosyl-L-methionine (MNXM1363766)
Not balanced or not checked.
EC numbers: 2.1.1.122 ((S)-tetrahydroprotoberberine N-methyltransferase)

The same reaction in each source database:
- SABIO-RK 15262: S-Adenosyl-L-methionine + (R,S)-Stylopine = S-Adenosyl-L-homocysteine + (R,S)-N-Methylstylopine
